Kinetic measurements of one enzymatic reaction
Streptococcus mutans: glucan 1,6-alpha-glucosidase (EC 3.2.1.70), dexB (Q99040). Source: Structural elements in dextran glucosidase responsible for high specificity to long chain substrate (PMID 16503208).
  - forward direction; rate law Michaelis-Menten; recombinant; pH 6, 37 °C; Km(Isomaltohexaose) 0.00788 M, concentration(Isomaltohexaose) 0.0002 to 0.064 M, kcat 401 s^-1, kcat/Km(Isomaltohexaose) 5.09e+04 M^-1 s^-1, concentration(unknown compound) 5.48e-10 to 6.8e-06 M
  - forward direction

Reaction: H2O + Isomaltohexaose <-> alpha-D-Glucose + Isomaltopentaose (SABIO-RK)